Candidate Homo sapiens genes, from OCR of the figure and alias matching: TIPRL, EIF2A, ATG7, NBR1, ATF4

Caption: When TIPRL overexpressing lung cancer cells were exposed to metabolic stress, TIPRL binds to and phosphorylates eIF2α, inducing autophagy by upregulating stress-induced transcription factors, such as CHOP and ATF4, and then accelerating growth and progression of lung cancer cells. Conversely, when TIPRL is depleted, the stressed cells undergo apoptosis because of non-interaction between TIPRL and eIF2α, which in turn downregulates stress-induced transcription factors, eventually inhibiting autophagy.
Paper: TIPRL potentiates survival of lung cancer by inducing autophagy through the eIF2α-ATF4 pathway. Su-Jin Jeon, et al. Cell Death Dis. 2019 Dec;10(12):959. PMC6925247, F7
Pathway figure: TIPRL potentiates survival of lung cancer by inducing autophagy through the eIF2Alpha-ATF4 pathway
